MNXR178716: TRANS-RXNAVI-26433.ce.brachyexp.CPD-10235_CPD-10235

Reaction: xylogalacturonan (MNXM732723) [side 1] = xylogalacturonan (MNXM732723) [side 2]
Mass and charge balanced. Transport between compartments.
Compounds:
- xylogalacturonan (MNXM732723; seedM:cpd28726)

The same reaction in each source database:
- ModelSEED rxn29380 (TRANS-RXNAVI-26433.ce.brachyexp.CPD-10235_CPD-10235): xylogalacturonan [outside] = xylogalacturonan [inside]
